Reaction: (6S)-5,6,7,8-tetrahydrofolate (MNXM1103936) + ATP (MNXM3) + 4 L-glutamate (MNXM741173) = H(+) (MNXM1) + Pentaglutamyl folate (THF) (MNXM3687) + ADP (MNXM40333) + phosphate (MNXM9) + 3 H2O (WATER)
Mass and charge balanced.

The same reaction in each source database:
- BiGG: ADP C10H12N5O10P2 + H+ + 3 H2O H2O + Phosphate + Pentaglutamyl folate (THF) = ATP C10H12N5O13P3 + 4 L-Glutamate + 5,6,7,8-Tetrahydrofolate
- BiGG: ADP C10H12N5O10P2 + 3 H2O H2O + H+ + Phosphate + Pentaglutamyl folate (THF) = ATP C10H12N5O13P3 + 4 L-Glutamate + 5,6,7,8-Tetrahydrofolate
- VMH: ATP + 4 L-glutamate + 5,6,7,8-Tetrahydrofolate => 3 Water + h + ADP + hydrogenphosphate + pentaglutamyl folate (THF)
- VMH: 4 L-glutamate + ATP + 5,6,7,8-Tetrahydrofolate => 3 Water + h + pentaglutamyl folate (THF) + ADP + hydrogenphosphate

Names: Folylpolyglutamate Synthetase; Folylpolyglutamate Synthetase, Mitochondrial

Source identifiers: BiGG FPGS_1, BiGG FPGSm_1, VMH FPGS, VMH FPGSm
MetaNetX MNXR157465
